Pathway figure: Divergent intracellular signaling and functional mechanism mediated by FcRG in different innate immune cells
Paper: FCER1G: A multifunctional regulator in the immune microenvironment (Review). Yuyu Zhang, et al. Exp Ther Med. 2026 May;31(5). PMC13082826, F2
Text mining of the figure suggests these Homo sapiens genes: SPACA9, SPG21, TNFRSF10B, PLCG1, PLCG2, MALT1, CLEC7A, PTPN6, PTEN, PARTICL, ACTA1, ACTA2, ACTB, ACTC1, ACTG1, ACTG2, NFKB1

Caption: Divergent intracellular signaling and functional mechanism mediated by FcRγ in different innate immune cells. Upon engagement of distinct ligand-receptor complexes (allergen-IgE complex, fungal α-mannan-Dectin-2, IgG-CD16A, IgG-CD64A), signaling is initiated via the associated FcRγ subunit, and phosphorylation of its ITAM recruits and activates SYK. This common initiating module then diverges into cell-type-specific downstream pathways, leading to distinct functional outputs in mast cells, natural killer cells, DCs and macrophages. The figure was drawn with FigDraw2.0 (supplied by Hangzhou Sifei Technology Co., Ltd.). FcR, Fc receptor; ITAM, immunoreceptor tyrosine-based activation motif; SYK, spleen tyrosine kinase; PLCγ, phospholipase Cγ; PIP2, phosphatidylinositol bisphosphate; IP3, inositol trisphosphate; DAG, diacylglycerol; DC, dendritic cell; ADCC, antibody-dependent cellular cytotoxicity; ADCP, antibody-dependent phagocytosis; Th, T helper; ROS, reactive oxygen species
